amino acid transporter, AAT family
KEGG ortholog K03293
Symbol: TC.AAT

[Functional classification]
- KEGG Orthology (KO) > Not Included in Pathway or Brite > Unclassified: signaling and cellular processes > Transport

[Genes in model organisms]
- Escherichia coli K-12 MG1655: yifK
- Bacillus subtilis subsp. subtilis 168: ybxG, ytnA, yvbW
- Schizosaccharomyces pombe (fission yeast): SPOM_SPCPB1C11.02
- Pseudomonas aeruginosa PAO1: PA0789, PA2079

[Cross-references]
- COG: COG0833 COG1113
- TC: 2.A.3.1

[References]
- Jack DL et al. The amino acid/polyamine/organocation (APC) superfamily of transporters specific for amino acids, polyamines and organocations. Microbiology 146 ( Pt 8):1797-814 (2000) doi:10.1099/00221287-146-8-1797
